Pathway: wybutosine-tRNA(Phe) biosynthesis
Organism: Rattus norvegicus (Rat)

Class: tRNA modification

Member: tRNA wybutosine-synthesizing protein 4, gene Lcmt2, UniProt Q5XIA3, EC 2.1.1.290, 2.3.1.231
  7-[(3S)-3-amino-3-carboxypropyl]wyosine(37) in tRNA(Phe) + S-adenosyl-L-methionine = 7-[(3S)-(3-amino-3-methoxycarbonyl)propyl]wyosine(37) in tRNA(Phe) + S-adenosyl-L-homocysteine [RHEA:36903]
  7-[(3S)-(3-amino-3-methoxycarbonyl)propyl]wyosine(37) in tRNA(Phe) + S-adenosyl-L-methionine + CO2 = wybutosine(37) in tRNA(Phe) + S-adenosyl-L-homocysteine + 2 H(+) [RHEA:37119]
  Location: Cytoplasm
Member: tRNA wybutosine-synthesizing protein 2 homolog, gene Tyw2, UniProt Q4V8B8, EC 2.5.1.114
  4-demethylwyosine(37) in tRNA(Phe) + S-adenosyl-L-methionine = 4-demethyl-7-[(3S)-3-amino-3-carboxypropyl]wyosine(37) in tRNA(Phe) + S-methyl-5'-thioadenosine + H(+) [RHEA:36355]
  Function: S-adenosyl-L-methionine-dependent transferase that acts as a component of the wybutosine biosynthesis pathway. Wybutosine is a hyper modified guanosine with a tricyclic base found at the 3'-position adjacent to the anticodon of eukaryotic phenylalanine tRNA. Catalyzes the transfer of the alpha-amino-alpha-carboxypropyl (acp) group from S-adenosyl-L-methionine to the C-7 position of 4-demethylwyosine (imG-14) to produce wybutosine-86.
  Evidence for the pathway: by similarity
